EC 3.1.3.16: protein-serine/threonine phosphatase (BRENDA) (part 26 of 30)
Reaction: [a protein]-serine/threonine phosphate + H2O = [a protein]-serine/threonine + phosphate

Purification:
- 150fold purified, ratio of activities with glycogen synthase D, phosphorylase a, and histone as substrates are unchanged during purification, final enzyme preparation is also active on phosphorylase kinase and casein, no activity on p-nitrophenyl phosphate, when assayed at pH 7.5 or at pH 10.5; Bos taurus [Nakai 1974]
- 2 forms; Rattus norvegicus, Oryctolagus cuniculus, Triticum aestivum [Hegardt 1986, Gergely 1986, Polya 1988]
- 3 forms; Meleagris gallopavo [Pato 1985]
- 3 forms of enzyme; Oryctolagus cuniculus [Mumby 1980, Wollny 1984]
- 4 distinct forms; Oryctolagus cuniculus [Waelkens 1987a, Waelkens 1987b]
- ammonium sulfate precipitation, phenyl Sepharose column chromatography, and Q Sepharose column chromatography; Drosophila melanogaster, Homo sapiens [Wang 2008b]
- Bio-Gel P-6 gel filtration; Rattus norvegicus [Foley 2007]
- calcineurin A; Dictyostelium discoideum [Hellstern 1997]
- catalytic subunit; Sus scrofa, Bos taurus [Schlender 1985, Damuni 1987b]
- catalytic subunit of phosphatase 2A; Neurospora crassa [Szöör 1995]
- catalytic subunit of PP3; Bos taurus [Honkanen 1991]
- DEAE cellulose column chromatography, Sephadex G-200 gel filtration, and Shim-pack Diol 300 gel filtration; Mus musculus [Belakavadi 2007]
- DEAESepharose column chromatography and Sephacryl S-200 gel filtration; Rattus norvegicus [Jideama 2006]
- glutathione affinity column chromatography, Source 15Q column chromatography, and Superdex 200 gel filtration; Homo sapiens [Chen 2007]
- glutathione Sepharose column chromatography; Homo sapiens [Brandt 2008, Xu 2008]
- glutathione-Sepharose 4B beads chromatography; Arabidopsis thaliana [Phee 2008]
- glutathione-Sepharose chromatography; Schizosaccharomyces pombe [Madrid 2007]
- GST-spin column chromatography; Leishmania major [Norris-Mullins 2014]
- heparin-Sepharose column chromatography; Mus musculus [Shmueli 2006]
- heterotrimeric phosphatase 2A catalyzing the dephosphorylation of fructose-6-phosphate,2-kinase:fructose-2,6-bisphosphatase; Rattus norvegicus [Nishimura 1995]
- immunopurification through the Xpress tag; Homo sapiens [Zhao 2000]
- method for identification of phosphatases; Mammalia [Shenolikar 1984]
- microcystin-Sepharose bead chromatography; Trypanosoma brucei [Jones 2008]
- microcystin-Sepharose bead chromatography and Ni-NTA bead chromatography; Homo sapiens [De Wever 2014]
- Mono Q column chromatography; Mus musculus, Rattus norvegicus [Yoo 2008]
- Ni-IDA column chromatography; Saccharomyces cerevisiae [Suhre 2006]
- Ni-NTA agarose column chromatography; Homo sapiens [Dai 2006]
- Ni-NTA column chromatography; Solanum lycopersicum [Baldwin 2008]
- Ni-NTA column chromatography, Mono Q column chromatography, and Superdex 75 gel filtration; Homo sapiens [Kelker 2009]
- Ni-Sepharose 6 resin column chromatography, and gel filtration; Saccharomyces cerevisiae [Shim 2014]
- Ni2+-nitrilotriacetate column chromatography and Superdex 75 gel filtration; Enterococcus faecium [Sacco 2014]
- nickel affinity column chromatography; Homo sapiens [Rubiolo 2012]
- nickel-nitrilotriacetic acid chromatography and Superdex G75 gel filtration; Rattus norvegicus [Hurley 2007]
- partial; Glycine max, Zea mays [Lin 1980, Dong 2001]
- partial purification by DEAE column chromatography and Superose 12 gel filtration; Homo sapiens [Stefansson 2008]
- partial, 2 forms; Amylomyces rouxii [Seigelchifer 1984]
- phenyl-Sepharose CL 4B column chromatgraphy, DEAE-Toyopearl 650 column chromatography, and Microcystin-Sepharose affinity chromatography; Tulipa gesneriana [Azad 2006]
- phosphatase 2A; Oryctolagus cuniculus [Kramer 1987]
- phosphatase 2B; Oryctolagus cuniculus [Stewart 1988]
- phosphatase KAP; Homo sapiens [Hanlon 1998]
- phosphatases 2A, 2B; Cavia porcellus [Mieskes 1986, Mieskes 1987]
- phosphatases 2A0, 2A1, 2A2; Oryctolagus cuniculus [Cohen 1988, Tung 1985]
- phosphatases I, II, III, all type 2A; Homo sapiens [Usui 1988]
- PP2C; Bos taurus [Klumpp 1998]
- protein A Sepharose beads chromatography; Homo sapiens [Amsailale 2014]
- purification of the catalytic and the regulatory subunit; Arabidopsis thaliana [Stubbs 2001]
- recombinant alpha subunit of PP2A; Homo sapiens [Kamibayashi 1992]
- recombinant calcineurin A; Rattus norvegicus [Haddy 1994]
- recombinant enzyme; Lambdavirus lambda [Zhou 1993]
- recombinant expression of His-tagged wild-type and mutant enzymes by nickel affinity chromatography; Streptococcus pneumoniae serotype 4 [Ulrych 2016]
- recombinant FLAG-tagged and/or HA-tagged Ppp5 from HEK-293 cells; Homo sapiens [Zeke 2005]
- recombinant FLAG-tagged PP2A from COS-M6 cells by immunoaffinity chromatography; Rattus norvegicus [Van Kanegan 2005]
- recombinant FLAG-tagged PP2A subunits from HEK-293T cells by anti-FLAG immunoaffinity chromatography; Homo sapiens [Adams 2005]
- recombinant FLAG-tagged PP4 from HEK-293T cells by anti-FLAG immunoaffinity chromatography, co-purifies with the insulin receptor substrate-4; Homo sapiens [Mihindukulasuriya 2004]
- recombinant GST-tagged enzyme PPZ1 from Escherichia coli strain BL21(DE3) RIL cells by glutathione affinity chromatography in presence of Mn2+ ions, the GST tag is removed using the PreScission protease during elution. Recombinant His6-tagged catalytic subunit PPZ1cat and His6-tagged N-terminal IDP domain PPZ1FL from Escherichia coli strain BL21(DE3) RIL cells by nickel affinity chromatography and gel filtration, the His6-tag is cleaved off by tobacco etch virus (TEV) protease, followed by gel filtration; Candida albicans [Chen 2016b]
- recombinant GST-tagged regulatory subunit delta from Escherichia coli by glutathione affinity chromatography; Oryctolagus cuniculus [Hall 2006]
- recombinant His-tagged enzyme from Escherichia coli strain BL21(DE3) by nickel affinity chromatography; Salmonella enterica [Lai 2005]
- recombinant His-tagged isozymes from Escherichia coli strain M13 by nickel affinity chromatography to near homogeneity; Bos taurus [Zuo 2010]
- recombinant His-tagged PP5 catalytic domain maltose-binding protein fusion protein from Escherichia coli strain BL21(DE3) by nickel affinity chromatography, after cleavage of the fusion protein the His-tagged enzyme is further purified by anion exchange chromatography; Homo sapiens [Swingle 2004]
- recombinant His-tagged SynPPM3 and SynPPP1 and mutant enzymes from Escherichia coli strain BL21(DE3) by nickel affinity chromatography; Synechocystis sp. [Li 2005]
- recombinant His-tagged wild-type and mutant enzymes from Escherichia coli; Streptococcus pyogenes serotype M1, Streptococcus pyogenes serotype M28 [Kant 2015]
- recombinant His-tagged wild-type and mutant enzymes from Escherichia coli strain BL21(DE3) by nickel affinity chromatography, cleavage of the His-tag with thrombin, and gel filtration; Mycoplasmopsis synoviae [Menegatti 2015]
- recombinant His-tagged wild-type and mutant enzymes from Escherichia coli strain BL21(DE3) RIL by nickel affinity chromatography, tag cleavage by thrombin, and gel filtration; Thermococcus kodakarensis [Yun 2018]
- recombinant intein-enzyme fusion protein from Escherichia coli strain BL21(DE3) by chitin affinity chromatography, DTT-induced self-cleavage of the intein tag, followed by ion exchange chromatography; Gallus gallus [Terrak 2004]
- recombinant N-terminally His-tagged wild-type and mutant Wip1 catalytic subunits from Escherichia coli strain BL21(DE3) by nickel affinity chromatography; Homo sapiens [Yamaguchi 2005]
- recombinant N-terminally His6-tagged wild-type and mutant enzymes from Escherichia coli strain C43 (DE3) by nickel affinity chromatography; Escherichia coli [Rajagopalan 2018]
- recombinant PP2Calpha; Homo sapiens [Marley 1996]
- recombinant Ppp5 from Escherichia coli strain B834 by cation exchange, hydrophobic interaction, and nickel affinity chromatography and gel filtration; Homo sapiens [Yang 2005]
- recombinant reguatory subunit PR65alpha; Oryctolagus cuniculus [Turowski 1997]
- recombinant subunits; Homo sapiens [Thelin 2005]
- recombinant wild-type and mutant GST-tagged enzymes from Escherichia coli by glutathione affinity chromatography; Homo sapiens [Li 2018]
- recombinant wild-type and mutant PP1alpha subunits from Escherichia coli strain BL21 performing multiple chromatographic steps including affinity chromatography on MLCR- and heparin-resins; Homo sapiens [Gibbons 2005]
- recombinant wild-type and mutant PPIalpha from Escherichia coli to near homogeneity; Homo sapiens [Fortwendel 2009]
- recombinant wild-type and selenomethionine-labeled enzymes from Escherichia coli strain BL21(DE3) by gel filtration and ion exchange chromatography; Mycobacterium tuberculosis [Pullen 2004]
- separation of isozyme subunits by latex bead-immobilized-inhibitor affinity chromatography using FR225659, FR23761, and FR259383; Rattus norvegicus [Hatori 2004]
- Sepharose-4B bead chromatography; Saccharomyces boulardii (nom. inval.) [Buts 2006]
- there is no reliable method of separating native PP1c isoforms directly from testis without contamination; Mus musculus [Hrabchak 2007]
- two enzyme forms; Rattus norvegicus [Yokoyama 1996]
- type PP2C phosphatase; Pseudomonas aeruginosa [Mukhopadhyay 1999]

Renaturation:
- by stepwise dilution in 700 mM Tris pH 7.5, 250 mM arginine at 4°C, at a final protein concentration of 0.1 mg/ml; Saccharomyces cerevisiae [Suhre 2006]
- reconstitution of PP2A from isolated subunits Aalpha, B and C; Homo sapiens [Kamibayashi 1992]
- reconstitution of PP2A holoenzymes with recombinant subunits, overview; Homo sapiens [Adams 2005]
- the protein denatured by 6 M guanidinium chloride is refolded by dilution (100fold) into a buffer containing 0.5 M L-arginine; Pyrodictium abyssi [Mai 1998]

Application:
- analysis (assembly of a biosensor system involving protein phosphatase-2A and glycogen phosphorylase a activities, method optimization, overview); Homo sapiens [Volpe 2009]
- diagnostics (decreased PTPN12 protein level is associated with poor prognosis of several types of cancers); Homo sapiens [Li 2018]
- diagnostics (dephosphorylation of AKT by the PP2A phosphatase is known to be an important mechanism in determining the cellular levels of phosphorylated AKT); Homo sapiens [Calvayrac 2018]
- drug development (calcineurin is the principal target of the immunosuppressive drugs, cyclosporin A and FK506/Tacrolimus, the binding of which physically prevents the recruitment of macromolecular substrates to the active site); Homo sapiens [Hoffman 2017]
- medicine (MKP-1 inhibitors may have a use in cancer therapy); Homo sapiens [Pulido 2008]
- medicine (PP2A acts as a tumor suppressor); Homo sapiens [Eichhorn 2009]
- medicine (PP2A inhibition may offer a new therapeutic approach to the treatment of diseases caused by cerebral ischemia); Rattus norvegicus [Zhao 2008]
- medicine (PP4 regulates both apoptosis and proliferation in human cells and the level of PP4 has a strong influence on gene mutation rate, which is crucial to oncogenesis); Homo sapiens [Mourtada-Maarabouni 2008]
- medicine (activating PP2A to dephosphorylate Bcl2 and/or increase Bcl2/p53 binding may represent an efficient and novel approach for treatment of hematologic malignancies); Homo sapiens [Deng 2009a]
- medicine (calcineurin is a target in treatment of myasthenia gravis, clinical factors of patients associated with responsiveness to calcineurin inhibitors, overview); Homo sapiens [Nagane 2010]
- medicine (protein phosphatase inhibitor-1-based therapeutic interventions may ameliorate cardiac dysfunction and remodeling in the failing heart, mechanism and mode of action, overview); Homo sapiens [Nicolaou 2009b]

References:
[Schlender 1985] Schlender, K.K.; Wilson, S.E.; Thysseril, T.J.; Mellgren, R.L. Characterization of polycation-stimulated phosphoprotein phosphatase (1985), Adv. Protein Phosphatases, 1, 311-326.
[Pato 1985] Pato, M.D. Properties of the smooth muscle phosphatase from turkey gizzard (1985), Adv. Protein Phosphatases, 1, 367-382.
[Hegardt 1986] Hegardt, F.G. Regulation of rat liver HMG-CoA reductase by reductase kinase and the cytosolic and microsomal protein phosphatases (1986), Adv. Protein Phosphatases, 3, 1-30.
[Gergely 1986] Gergely, P.; Erdody, F.; Bot, Y. Purification and regulation of protein phosphatases in latent and active forms (1986), Adv. Protein Phosphatases, 3, 49-72.
[Mieskes 1986] Mieskes, G.; Thiel, G.; S๖ling, H.D. Protein phosphatases of the guinea pig parotid gland (1986), Adv. Protein Phosphatases, 3, 383-404.
[Kramer 1987] Kramer, G.; Chen, S.C.; Wollny, E.; Hardesty, B. Characterization of a high molecular weight phosphatase from rabbit reticulocytes (1987), Adv. Protein Phosphatases, 4, 269-292.
[Stewart 1988] Stewart, A.A.; Cohen, P. Protein phosphatase-2B from rabbit skeletal muscle: a Ca2+-dependent, calmodulin-stimulated enzyme (1988), Methods Enzymol., 159, 409-416.
[Cohen 1988] Cohen, P.; Alemany, S.; Hemmings, B.A.; Resink, T.J.; Stralfors, P.; Tung, H.Y.L. Protein phosphatase-1 and protein phosphatase-2A from rabbit skeletal muscle (1988), Methods Enzymol., 159, 390-408.
[Polya 1988] Polya, G.M.; Haritou, M. Purification and characterization of two wheat-embryo protein phosphatases (1988), Biochem. J., 251, 357-363.
[Usui 1988] Usui, H.; Imazu, M.; Maeta, K.; Tsukamoto, H.; Azuma, K.; Takeda, M. Three distinct forms of type 2A protein phosphatase in human erythrocyte cytosol (1988), J. Biol. Chem., 263, 3752-3761.
[Waelkens 1987a] Waelkens, E.; Goris, P.A.; Merlevede, W. The polycation-stimulated protein phosphatases: regulation and specificity (1987), Adv. Enzyme Regul., 26, 241-270.
[Waelkens 1987b] Waelkens, E.; Goris, J.; Merlevede, W Purification and properties of polycation-stimulated phosphorylase phosphatases from rabbit skeletal muscle (1987), J. Biol. Chem., 262, 1049-1059.
[Mieskes 1987] Mieskes, G.; S๖ling, H.D. Protein phosphatases of the guinea-pig parotid gland (1987), Eur. J. Biochem., 167, 377-382.
[Tung 1985] Tung, H.Y.L.; Alemany, S.; Cohen, P. The protein phosphatases involved in cellular regulation. 2. Purification, subunit structure and properties of protein phosphatases-2A0, 2A1, and 2A2 from rabbit skeletal muscle (1985), Eur. J. Biochem., 148, 253-263.
[Shenolikar 1984] Shenolikar, S.; Ingebritsen, T.S. Protein (serine and threonine) phosphate phosphatases (1984), Methods Enzymol., 107, 102-129.
[Seigelchifer 1984] Seigelchifer, M.A.; Passeron, S. The separation and properties of two phosphoprotein phosphatases from the dimorphic fungus Mucor rouxii (1984), Arch. Biochem. Biophys., 229, 403-413.
[Lin 1980] Lin, P.P.C Phosphoprotein phosphatase of soybean hypocotyls. Purification, properties, and substrate specificities (1980), Plant Physiol., 66, 368-374.
[Mumby 1980] Mumby, M.; Traugh, J.A. Multiple forms of phosphoprotein phosphatase from rabbit reticulocytes (1980), Biochim. Biophys. Acta, 611, 342-350.
[Wollny 1984] Wollny, E.; Watkins, K.; Kramer, G.; Hardesty, B. Purification to homogeneity and partial characterization of a 56,000-dalton protein phosphatase from rabbit reticulocytes (1984), J. Biol. Chem., 259, 2484-2492.
[Damuni 1987b] Damuni, Z.; Reed, L.J. Purification and properties of the catalytic subunit of the branched-chain alpha-keto acid dehydrogenase phosphatase from bovine kidney mitochondria (1987), J. Biol. Chem., 262, 5129-5132.
[Honkanen 1991] Honkanen, R.E.; Zwiller, J.; Daily, S.L.; Khatra, B.S.; Dukelow, M.; Boynton, A.L. Identification, purification, and characterization of a novel serine/threonine protein phosphatase from bovine brain (1991), J. Biol. Chem., 266, 6614-6619.
[Kamibayashi 1992] Kamibayashi, C.; Lickteig, R.L.; Estes, R.; Walter, G.; Mumby, M.C. Expression of a subunit of protein phosphatase 2A and characterization of its interaction with the catalytic and regulatory subunits (1992), J. Biol. Chem., 267, 21864-21872.
[Zhou 1993] Zhou, S.; Clemens, J.C.; Hakes, D.J.; Barford, D.; Dixon, J.E. Expression, purification, crystallization, and biochemical characterization of a recombinant protein phosphatase (1993), J. Biol. Chem., 268, 17754-17761.
[Haddy 1994] Haddy, A.; Rusnak, F. Overexpression and characterization of a recombinant form of rat calcineurin A (1994), Biochem. Biophys. Res. Commun., 200, 1221-1229.
[Nishimura 1995] Nishimura, M.; Uyeda, K. Purification and characterization of a novel xylulose 5-phosphate-activated protein phosphatase catalyzing dephosphorylation of fructose-6-phosphate,2-kinase:fructose-2,6-bisphosphatase (1995), J. Biol. Chem., 270, 26341-26346.
[Szöör 1995] Szöör, B.; Feher, Z.; Bako, E.; Erdödi, F.; Szabo, G.; Gergely, P.; Dombradi, V. Isolation and characterization of the catalytic subunit of protein phosphatase 2A from Neurospora crassa (1995), Comp. Biochem. Physiol. B, 112, 515-522.
[Yokoyama 1996] Yokoyama, N.; Kobayashi, T.; Tamura, S.; Sugiya, H. Purification and characterization of protein phosphatase 2C in rat parotid acinar cells: two forms of Mg2+-avtivated histone phosphatase and phosphorylation by cAMP-dependent protein kinase (1996), Arch. Biochem. Biophys., 331, 1-8.
[Marley 1996] Marley, A.E.; Sullivan, J.E.; Carling, D.; Abbott, W.M.; Smith, G.J.; Taylor, I.W.F.; Carey, F.; Beri, R.K. Biochemical characterization and deletion analysis of recombinant human protein phosphatase 2C (1996), Biochem. J., 320, 801-806.
[Turowski 1997] Turowski, P.; Favre, B.; Campbell, K.S.; Lamb, N.J.C.; Hemmings, B.A. Modulation of the enzymatic properties of protein phosphatase 2A catalytic subunit by the recombinant 65-kDa regulatory subunit PR65alpha (1997), Eur. J. Biochem., 248, 200-208.
[Hellstern 1997] Hellstern, S.; Dammann, H.; Husain, Q.; Mutzel, R. Overexpression, purification and characterization of Dictyostelium calcineurin A (1997), Res. Microbiol., 148, 335-343.
[Mukhopadhyay 1999] Mukhopadhyay, S.; Kapatral, V.; Xu, W.; Chakrabarty, A.M. Characterization of a Hankๆs type serine/threonine kinase and serine/threonine phosphoprotein phosphatase in Pseudomonas aeruginosa (1999), J. Bacteriol., 181, 6615-6622.
[Klumpp 1998] Klumpp, S.; Selke, D.; Fischer, D.; Baumann, A.; Muller, F.; Thanos, S. Protein phosphatase type-2C isozymes present in vertebrate retinae: purification, characterization, and localization in photoreceptors (1998), J. Neurosci. Res., 51, 328-338.
[Hanlon 1998] Hanlon, N.; Barford, D. Purification and crystallization of the CDL-associated protein phosphatase KAP expressed in Escherichia coli (1998), Protein Sci., 7, 508-511.
[Zhao 2000] Zhao, R.; Qi, Y.; Zhao, Z.J. FYVE-DSP1, a dual-specificity protein phosphatase containing an FYVE domain (2000), Biochem. Biophys. Res. Commun., 270, 222-229.
[Stubbs 2001] Stubbs, M.D.; Tran, H.T.; Atwell, A.J.; Smith, C.S.; Olson, D.; Moorhead, G.B. Purification and properties of Arabidopsis thaliana type 1 protein phosphatase (PP1) (2001), Biochim. Biophys. Acta, 1550, 52-63.
[Nakai 1974] Nakai, C.; Thomas, J.A. Properties of a phosphoprotein phosphatase from bovine heart with activity on glycogen synthase, phosphorylase, and histone (1974), J. Biol. Chem., 249, 6459-6467.
[Dong 2001] Dong, L.; Ermolova, N.V.; Chollet, R. Partial purification and biochemical characterization of a heteromeric protein phosphatase 2A holoenzyme from maize (Zea mays L.) leaves that dephosphorylates C4 phosophoenolpyruvate carboxylase (2001), Planta, 213, 379-389.
[Zeke 2005] Zeke, T.; Morrice, N.; Vazquez-Martin, C.; Cohen, P.T. Human protein phosphatase 5 dissociates from heat-shock proteins and is proteolytically activated in response to arachidonic acid and the microtubule-depolymerizing drug nocodazole (2005), Biochem. J., 385, 45-56.
[Yamaguchi 2005] Yamaguchi, H.; Minopoli, G.; Demidov, O.N.; Chatterjee, D.K.; Anderson, C.W.; Durell, S.R.; Appella, E. Substrate specificity of the human protein phosphatase 2Cdelta, Wip1 (2005), Biochemistry, 44, 5285-5294.
[Hall 2006] Hall, D.D.; Feekes, J.A.; Arachchige Don, A.S.; Shi, M.; Hamid, J.; Chen, L.; Strack, S.; Zamponi, G.W.; Horne, M.C.; Hell, J.W. Binding of protein phosphatase 2A to the L-type calcium channel Cav1.2 next to Ser1928, its main PKA site, is critical for Ser1928 dephosphorylation (2006), Biochemistry, 45, 3448-3459.
[Yang 2005] Yang, J.; Roe, S.M.; Cliff, M.J.; Williams, M.A.; Ladbury, J.E.; Cohen, P.T.; Barford, D. Molecular basis for TPR domain-mediated regulation of protein phosphatase 5 (2005), EMBO J., 24, 1-10.
[Hatori 2004] Hatori, H.; Zenkoh, T.; Kobayashi, M.; Ohtsu, Y.; Shigematsu, N.; Setoi, H.; Hino, M.; Handa, H. FR225659-binding proteins: identification as serine/threonine protein phosphatase PP1 and PP2A using high-performance affinity beads (2004), J. Antibiot., 57, 456-461.
[Li 2005] Li, R.; Potters, M.B.; Shi, L.; Kennelly, P.J. The protein phosphatases of Synechocystis sp. strain PCC 6803: open reading frames sll1033 and sll1387 encode enzymes that exhibit both protein-serine and protein-tyrosine phosphatase activity in vitro (2005), J. Bacteriol., 187, 5877-5884.
[Swingle 2004] Swingle, M.R.; Honkanen, R.E.; Ciszak, E.M. Structural basis for the catalytic activity of human serine/threonine protein phosphatase-5 (2004), J. Biol. Chem., 279, 33992-33999.
[Mihindukulasuriya 2004] Mihindukulasuriya, K.A.; Zhou, G.; Qin, J.; Tan, T.H. Protein phosphatase 4 interacts with and down-regulates insulin receptor substrate 4 following tumor necrosis factor-alpha stimulation (2004), J. Biol. Chem., 279, 46588-46594.
[Gibbons 2005] Gibbons, J.A.; Weiser, D.C.; Shenolikar, S. Importance of a surface hydrophobic pocket on protein phosphatase-1 catalytic subunit in recognizing cellular regulators (2005), J. Biol. Chem., 280, 15903-15911.
[Van Kanegan 2005] Van Kanegan, M.J.; Adams, D.G.; Wadzinski, B.E.; Strack, S. Distinct protein phosphatase 2A heterotrimers modulate growth factor signaling to extracellular signal-regulated kinases and Akt (2005), J. Biol. Chem., 280, 36029-36036.
[Thelin 2005] Thelin, W.R.; Kesimer, M.; Tarran, R.; Kreda, S.M.; Grubb, B.R.; Sheehan, J.K.; Stutts, M.J.; Milgram, S.L. The cystic fibrosis transmembrane conductance regulator is regulated by a direct interaction with the protein phosphatase 2A (2005), J. Biol. Chem., 280, 41512-41520.
[Adams 2005] Adams, D.G.; Coffee, R.L., Jr.; Zhang, H.; Pelech, S.; Strack, S.; Wadzinski, B.E. Positive regulation of Raf1-MEK1/2-ERK1/2 signaling by protein serine/threonine phosphatase 2A holoenzymes (2005), J. Biol. Chem., 280, 42644-42654.
[Lai 2005] Lai, S.M.; Le Moual, H. PrpZ, a Salmonella enterica serovar typhi serine/threonine protein phosphatase 2C with dual substrate specificity (2005), Microbiology, 151, 1159-1167.
[Terrak 2004] Terrak, M.; Kerff, F.; Langsetmo, K.; Tao, T.; Dominguez, R. Structural basis of protein phosphatase 1 regulation (2004), Nature, 429, 780-784.
[Pullen 2004] Pullen, K.E.; Ng, H.L.; Sung, P.Y.; Good, M.C.; Smith, S.M.; Alber, T. An alternate conformation and a third metal in PstP/Ppp, the M. tuberculosis PP2C-Family Ser/Thr protein phosphatase (2004), Structure, 12, 1947-1954.
[Hrabchak 2007] Hrabchak, C.; Henderson, H.; Varmuza, S. A testis specific isoform of endophilin B1, endophilin B1t, interacts specifically with protein phosphatase-1c gamma2 in mouse testis and is abnormally expressed in PP1c gamma null mice (2007), Biochemistry, 46, 4635-4644.
[Belakavadi 2007] Belakavadi, M.; Prabhakar, B.T.; Salimath, B.P. Purification and characterization of butyrate-induced protein phosphatase involved in apoptosis of Ehrlich ascites tumor cells (2007), Biochim. Biophys. Acta, 1770, 39-47.
[Suhre 2006] Suhre, M.H.; Wegele, H.; Wandinger, S.K. Expression, purification and refolding of the phosphatase domain of protein phosphatase 1 (Ppt1) from Saccharomyces cerevisiae (2006), Int. J. Biol. Macromol., 39, 23-28.
[Jideama 2006] Jideama, N.M.; Crawford, B.H.; Hussain, A.K.; Raynor, R.L. Dephosphorylation specificities of protein phosphatase for cardiac troponin I, troponin T, and sites within troponin T (2006), Int. J. Biol. Sci., 2, 1-9.
[Dai 2006] Dai, J.; Zhang, J.; Sun, Y.; Wu, Q.; Sun, L.; Ji, C.; Gu, S.; Feng, C.; Xie, Y.; Mao, Y. Characterization of a novel human protein phosphatase 2C family member, PP2Ckappa (2006), Int. J. Mol. Med., 17, 1117-1123.
[Azad 2006] Azad, M.A.; Sawa, Y.; Ishikawa, T.; Shibata, H. Purification and characterization of protein phosphatase 2A from petals of the tulip Tulipa gesnerina (2006), J. Biochem. Mol. Biol., 39, 671-676.
[Hurley 2007] Hurley, T.D.; Yang, J.; Zhang, L.; Goodwin, K.D.; Zou, Q.; Cortese, M.; Dunker, A.K.; DePaoli-Roach, A.A. Structural basis for regulation of protein phosphatase 1 by inhibitor-2 (2007), J. Biol. Chem., 282, 28874-28883.
[Madrid 2007] Madrid, M.; Nunez, A.; Soto, T.; Vicente-Soler, J.; Gacto, M.; Cansado, J. Stress-activated protein kinase-mediated down-regulation of the cell integrity pathway mitogen-activated protein kinase Pmk1p by protein phosphatases (2007), Mol. Biol. Cell, 18, 4405-4419.
[Shmueli 2006] Shmueli, A.; Gdalyahu, A.; Sapoznik, S.; Sapir, T.; Tsukada, M.; Reiner, O. Site-specific dephosphorylation of doublecortin (DCX) by protein phosphatase 1 (PP1) (2006), Mol. Cell. Neurosci., 32, 15-26.
[Chen 2007] Chen, Y.; Xu, Y.; Bao, Q.; Xing, Y.; Li, Z.; Lin, Z.; Stock, J.B.; Jeffrey, P.D.; Shi, Y. Structural and biochemical insights into the regulation of protein phosphatase 2A by small t antigen of SV40 (2007), Nat. Struct. Mol. Biol., 14, 527-534.
[Foley 2007] Foley, T.D.; Petro, L.A.; Stredny, C.M.; Coppa, T.M. Oxidative inhibition of protein phosphatase 2A activity: role of catalytic subunit disulfides (2007), Neurochem. Res., 32, 1957-1964.
[Buts 2006] Buts, J.P.; Dekeyser, N.; Stilmant, C.; Delem, E.; Smets, F.; Sokal, E. Saccharomyces boulardii produces in rat small intestine a novel protein phosphatase that inhibits Escherichia coli endotoxin by dephosphorylation (2006), Pediatr. Res., 60, 24-29.
[Phee 2008] Phee, B.K.; Kim, J.I.; Shin, D.H.; Yoo, J.; Park, K.J.; Han, Y.J.; Kwon, Y.K.; Cho, M.H.; Jeon, J.S.; Bhoo, S.H.; Hahn, T.R. A novel protein phosphatase indirectly regulates phytochrome-interacting factor 3 via phytochrome (2008), Biochem. J., 415, 247-255.
[Stefansson 2008] Stefansson, B.; Ohama, T.; Daugherty, A.E.; Brautigan, D.L. Protein phosphatase 6 regulatory subunits composed of ankyrin repeat domains (2008), Biochemistry, 47, 1442-1451.
[Mourtada-Maarabouni 2008] Mourtada-Maarabouni, M.; Williams, G.T. Protein phosphatase 4 regulates apoptosis, proliferation and mutation rate of human cells (2008), Biochim. Biophys. Acta, 1783, 1490-1502.
[Eichhorn 2009] Eichhorn, P.J.; Creyghton, M.P.; Bernards, R. Protein phosphatase 2A regulatory subunits and cancer (2009), Biochim. Biophys. Acta, 1795, 1-15.
[Deng 2009a] Deng, X.; Gao, F.; May, W.S. Protein phosphatase 2A inactivates Bcl2s antiapoptotic function by dephosphorylation and up-regulation of Bcl2-p53 binding (2009), Blood, 113, 422-428.
[Brandt 2008] Brandt, N.; Franke, K.; Johannes, S.; Buck, F.; Harder, S.; Hassel, B.; Nitsch, R.; Schumacher, S. B56beta, a regulatory subunit of protein phosphatase 2A, interacts with CALEB/NGC and inhibits CALEB/NGC-mediated dendritic branching (2008), FASEB J., 22, 2521-2533.
[Pulido 2008] Pulido, R.; Hooft van Huijsduijnen, R. Protein tyrosine phosphatases: dual-specificity phosphatases in health and disease (2008), FEBS J., 275, 848-866.
[Yoo 2008] Yoo, S.J.; Jimenez, R.H.; Sanders, J.A.; Boylan, J.M.; Brautigan, D.L.; Gruppuso, P.A. The alpha4-containing form of protein phosphatase 2A in liver and hepatic cells (2008), J. Cell. Biochem., 105, 290-300.
[Kelker 2009] Kelker, M.S.; Page, R.; Peti, W. Crystal structures of protein phosphatase-1 bound to nodularin-R and tautomycin: a novel scaffold for structure-based drug design of serine/threonine phosphatase inhibitors (2009), J. Mol. Biol., 385, 11-21.
[Wang 2008b] Wang, N.; Leung, H.T.; Pak, W.L.; Carl, Y.T.; Wadzinski, B.E.; Shieh, B.H. Role of protein phosphatase 2A in regulating the visual signaling in Drosophila (2008), J. Neurosci., 28, 1444-1451.
[Zhao 2008] Zhao, J.; Wu, H.W.; Chen, Y.J.; Tian, H.P.; Li, L.X.; Han, X.; Guo, J. Protein phosphatase 2A-negative regulation of the protective signaling pathway of Ca2+/CaM-dependent ERK activation in cerebral ischemia (2008), J. Neurosci. Res., 86, 2733-2745.
[Xu 2008] Xu, Y.; Chen, Y.; Zhang, P.; Jeffrey, P.D.; Shi, Y. Structure of a protein phosphatase 2A holoenzyme: insights into B55-mediated Tau dephosphorylation (2008), Mol. Cell, 31, 873-885.
[Jones 2008] Jones, C.; Anderson, S.; Singha, U.K.; Chaudhuri, M. Protein phosphatase 5 is required for Hsp90 function during proteotoxic stresses in Trypanosoma brucei (2008), Parasitol. Res., 102, 835-844.
[Baldwin 2008] Baldwin, J.C.; Karthikeyan, A.S.; Cao, A.; Raghothama, K.G. Biochemical and molecular analysis of LePS2;1: a phosphate starvation induced protein phosphatase gene from tomato (2008), Planta, 228, 273-280.
[Volpe 2009] Volpe, G.; Cotroneo, E.; Moscone, D.; Croci, L.; Cozzi, L.; Ciccaglioni, G.; Palleschi, G. A bienzyme electrochemical probe for flow injection analysis of okadaic acid based on protein phosphatase-2A inhibition: an optimization study (2009), Anal. Biochem., 385, 50-56.
[Fortwendel 2009] Fortwendel, J.R.; Juvvadi, P.R.; Pinchai, N.; Perfect, B.Z.; Alspaugh, J.A.; Perfect, J.R.; Steinbach, W.J. Differential effects of inhibiting chitin and 1,3-{beta}-D-glucan synthesis in ras and calcineurin mutants of Aspergillus fumigatus (2009), Antimicrob. Agents Chemother., 53, 476-482.
[Nicolaou 2009b] Nicolaou, P.; Hajjar, R.J.; Kranias, E.G. Role of protein phosphatase-1 inhibitor-1 in cardiac physiology and pathophysiology (2009), J. Mol. Cell. Cardiol., 47, 365-371.
[Zuo 2010] Zuo, Y.; Selvakumar, P.; Sharma, R.K. Molecular cloning and biochemical characterization of bovine retina calcineurin (2010), Mol. Cell. Biochem., 333, 73-82.
[Nagane 2010] Nagane, Y.; Suzuki, S.; Suzuki, N.; Utsugisawa, K. Factors associated with response to calcineurin inhibitors in myasthenia gravis (2010), Muscle Nerve, 41, 212-218.
[Mai 1998] Mai, B.; Frey, G.; Swanson, R.V.; Mathur, E.J.; Stetter, K.O. Molecular cloning and functional expression of a protein-serine/threonine phosphatase from the hyperthermophilic archaeon Pyrodictium abyssi TAG11 (1998), J. Bacteriol., 180, 4030-4035.
[Rubiolo 2012] Rubiolo, J.A.; Lopez-Alonso, H.; Alfonso, A.; Vega, F.V.; Vieytes, M.R.; Botana, L.M. Characterization and activity determination of the human protein phosphatase 2A catalytic subunit alpha expressed in insect larvae (2012), Appl. Biochem. Biotechnol., 167, 918-928.
[Shim 2014] Shim, E.; Park, S.H. Identification of a novel Ser/Thr protein phosphatase Ppq1 as a negative regulator of mating MAP kinase pathway in Saccharomyces cerevisiae (2014), Biochem. Biophys. Res. Commun., 443, 252-258.
[De Wever 2014] De Wever, V.; Nasa, I.; Chamousset, D.; Lloyd, D.; Nimick, M.; Xu, H.; Trinkle-Mulcahy, L.; Moorhead, G.B. The human mitotic kinesin KIF18A binds protein phosphatase 1 (PP1) through a highly conserved docking motif (2014), Biochem. Biophys. Res. Commun., 453, 432-437.
[Amsailale 2014] Amsailale, R.; Beyaert, M.; Smal, C.; Janssens, V.; Van Den Neste, E.; Bontemps, F. Protein phosphatase 2A regulates deoxycytidine kinase activity via Ser-74 dephosphorylation (2014), FEBS Lett., 588, 727-732.
[Sacco 2014] Sacco, E.; Cortes, M.; Josseaume, N.; Rice, L.B.; Mainardi, J.L.; Arthur, M. Serine/threonine protein phosphatase-mediated control of the peptidoglycan cross-linking L,D-transpeptidase pathway in Enterococcus faecium (2014), MBio, 5, e01446-14.
[Norris-Mullins 2014] Norris-Mullins, B.; Vacchina, P.; Morales, M.A. Catalytic activity of a novel serine/threonine protein phosphatase PP5 from Leishmania major (2014), Parasite, 21, 25.
[Ulrych 2016] Ulrych, A.; Holeckova, N.; Goldova, J.; Doubravova, L.; Benada, O.; Kofronova, O.; Halada, P.; Branny, P. Characterization of pneumococcal Ser/Thr protein phosphatase phpP mutant and identification of a novel PhpP substrate, putative RNA binding protein Jag (2016), BMC Microbiol., 16, 247 .
[Li 2018] Li, H.; Yang, D.; Ning, S.; Xu, Y.; Yang, F.; Yin, R.; Feng, T.; Han, S.; Guo, L.; Zhang, P.; Qu, W.; Guo, R.; Song, C.; Xiao, P.; Zhou, C.; Xu, Z.; Sun, J.P.; Yu, X. Switching of the substrate specificity of protein tyrosine phosphatase N12 by cyclin-dependent kinase 2 phosphorylation orchestrating 2 oncogenic pathways (2018), FASEB J., 32, 73-82 .
[Rajagopalan 2018] Rajagopalan, K.; Dworkin, J. Identification and biochemical characterization of a novel protein phosphatase 2C-like Ser/Thr phosphatase in Escherichia coli (2018), J. Bacteriol., 200, e00225-18 .
[Menegatti 2015] Menegatti, A.C.O.; Vernal, J.; Terenzi, H. The unique serine/threonine phosphatase from the minimal bacterium Mycoplasma synoviae biochemical characterization and metal dependence (2015), J. Biol. Inorg. Chem., 20, 61-75 .
[Chen 2016b] Chen, E.; Choy, M.S.; Petrenyi, K.; Konya, Z.; Erdoedi, F.; Dombradi, V.; Peti, W.; Page, R. Molecular insights into the fungus-specific serine/threonine protein phosphatase Z1 in Candida albicans (2016), mBio, 7, e00872-16 .
[Hoffman 2017] Hoffman, A.; Taleski, G.; Sontag, E. The protein serine/threonine phosphatases PP2A, PP1 and calcineurin A triple threat in the regulation of the neuronal cytoskeleton (2017), Mol. Cell. Neurosci., 84, 119-131 .
[Kant 2015] Kant, S.; Agarwal, S.; Pancholi, P.; Pancholi, V. The Streptococcus pyogenes orphan protein tyrosine phosphatase, SP-PTP, possesses dual specificity and essential virulence regulatory functions (2015), Mol. Microbiol., 97, 515-540 .
[Yun 2018] Yun, H.Y.; Lee, J.; Kim, H.; Ryu, H.; Shin, H.C.; Oh, B.H.; Ku, B.; Kim, S.J. Structural study reveals the temperature-dependent conformational flexibility of Tk-PTP, a protein tyrosine phosphatase from Thermococcus kodakaraensis KOD1 (2018), PLoS ONE, 13, e0197635 .
[Calvayrac 2018] Calvayrac, O.; Pradines, A.; Favre, G. RHOB expression controls the activity of serine/threonine protein phosphatase PP2A to modulate mesenchymal phenotype and invasion in non-small cell lung cancers (2018), Small GTPases, 9, 339-344 .